Disease: Syndromic intellectual developmental disorder
KEGG disease H02463
Category: Mental and behavioural disorder

Syndromic intellectual developmental disorder (IDD) is a group of disorders characterized by intellectual disability presented together with additional features such as facial dysmorphisms or congenital anomalies. Several underlying genetic causes of these disorders have been identified.

## Genes
- (IDDRP) SCAPER (S-phase cyclin A associated protein in the ER)
- (IDDCDF) TMEM94 (transmembrane protein 94)
- (IDDFP) BRPF1 (bromodomain and PHD finger containing 1)
- (IDDFSDA) OTUD6B (OTU deubiquitinase 6B)
- (IDDGIP) PPM1D (protein phosphatase, Mg2+/Mn2+ dependent 1D)
- (DILOS) BCL11A (BCL11 transcription factor A)
- (IDDBCS) PHF21A (PHD finger protein 21A)
- (IDDFBA) FBXO11 (F-box protein 11)
- (IDDEBF) ALG14 (ALG14 UDP-N-acetylglucosaminyltransferase subunit)
- (IDDHDF) CCNK (cyclin K)
- (IDDHBA) CDK8 (cyclin dependent kinase 8)
- (IDDMSSD) PAK1 (p21 (RAC1) activated kinase 1)
- (IDDNPF) SLC45A1 (solute carrier family 45 member 1)
- (IDDECA) RORA (RAR related orphan receptor A)
- (IDDSELD) SETD1B (SET domain containing 1B, histone lysine methyltransferase)
- (IDDHISD) TNPO2 (transportin 2)
- (IDDSSAD) ACTL6B (actin like 6B)
- (IDDFSTA) BCL11B (BCL11 transcription factor B)
- (FHEIG) KCNK4 (potassium two pore domain channel subfamily K member 4)
- (HIDEA) P4HTM (prolyl 4-hydroxylase, transmembrane)
- (IDDHISD) TNPO2 (transportin 2)
- (IDDPADS) PDE2A (phosphodiesterase 2A)
- (IDDSAPN) NEMF (nuclear export mediator factor)
- (CAGS) ANKRD17 (ankyrin repeat domain 17)
- (MRFACD) MED13L (mediator complex subunit 13L)
- (IDDMDS) LGI3 (leucine rich repeat LGI family member 3)
- (IDDOF) MTSS2 (MTSS I-BAR domain containing 2)
- (IDDPN) NUDT2 (nudix hydrolase 2)

## Pathways
- IGSF CAM signaling (hsa04517)

## Networks
- IgSF CAM signaling (nt06546)

## Subgroups
- IDD with short stature
- IDD with autism and speech delay
- IDD and retinitis pigmentosa (IDDRP)
- IDD with cardiac defects and dysmorphic facies (IDDCDF)
- IDD with dysmorphic facies and ptosis (IDDFP)
- IDD with dysmorphic facies, seizures, and distal limb anomalies (IDDFSDA)
- IDD with persistence of fetal hemoglobin (DILOS)
- IDD with behavioral abnormalities, craniofacial dysmorphism and seizures (IDDBCS)
- IDD with dysmorphic facies and behavioral abnormalities (IDDFBA)
- IDD with epilepsy, behavioral abnormalities, and coarse facies (IDDEBF)
- IDD with hypertelorism and distinctive facies (IDDHDF)
- IDD with hypotonia and behavioral abnormalities (IDDHBA)
- IDD with macrocephaly, seizures, and speech delay (IDDMSSD)
- IDD with neuropsychiatric features (IDDNPF)
- IDD with epilepsy or cerebellar ataxia (IDDECA)
- IDD with seizures and language delay (IDDSELD)
- IDD with severe speech and ambulation defects (IDDSSAD)
- IDD with dysmorphic facies, speech delay, and T-cell abnormalities (IDDFSTA)
- Facial dysmorphism, hypertrichosis, epilepsy, IDD, and gingival overgrowth (FHEIG)
- Hypotonia, hypoventilation, IDD, dysautonomia, epilepsy, and eye abnormalities (HIDEA)
- IDD with hypotonia, impaired speech, and dysmorphic facies (IDDHISD)
- IDD with paroxysmal dyskinesia or seizures (IDDPADS)
- IDD with speech delay and axonal peripheral neuropathy (IDDSAPN)
- Chopra-Amiel-Gordon syndrome (CAGS)
- Impaired intellectual development and distinctive facial features with or without cardiac defects (MRFACD)
- IDD with muscle tone abnormalities and distal skeletal defects (IDDMDS)
- IDD with ocular anomalies and distinctive facial features (IDDOF)
- IDD with or without peripheral neuropathy (IDDPN)

## Classification
- Human diseases in ICD-11 classification > 20 Developmental anomalies > LD90  Conditions with disorders of intellectual development as a relevant clinical feature
- Pathway-based classification of diseases > Cellular processes > nt06546  IgSF CAM signaling

## Cross-references
- ICD-11: LD90.Y
- MeSH: D008607
- OMIM: 618195 618316 617333 617452 617450 617101 618725 618089 619031 618147 618748 618158 617532 618060 619000 618470 618092 618381 618493 618808 619556 619150 619099 619504 616789 620007 620086 619844

## References
- Tatour Y et al. Mutations in SCAPER cause autosomal recessive retinitis pigmentosa with intellectual disability. J Med Genet 54:698-704 (2017) PMID:28794130 [IDDRP]
- Stephen J et al. Bi-allelic TMEM94 Truncating Variants Are Associated with Neurodevelopmental Delay, Congenital Heart Defects, and Distinct Facial Dysmorphism. Am J Hum Genet 103:948-967 (2018) PMID:30526868 [IDDCDF]
- Mattioli F et al. Mutations in Histone Acetylase Modifier BRPF1 Cause an Autosomal-Dominant Form of Intellectual Disability with Associated Ptosis. Am J Hum Genet 100:105-116 (2017) PMID:27939639 [IDDFP]
- Santiago-Sim T et al. Biallelic Variants in OTUD6B Cause an Intellectual Disability Syndrome Associated with Seizures and Dysmorphic Features. Am J Hum Genet 100:676-688 (2017) PMID:28343629 [IDDFSD]
- Jansen S et al. De Novo Truncating Mutations in the Last and Penultimate Exons of PPM1D Cause an Intellectual Disability Syndrome. Am J Hum Genet 100:650-658 (2017) PMID:28343630 [IDDGIP]
- Dias C et al. BCL11A Haploinsufficiency Causes an Intellectual Disability Syndrome and Dysregulates Transcription. Am J Hum Genet 99:253-74 (2016) PMID:27453576 [DILOS]
- Kim HG et al. Disruption of PHF21A causes syndromic intellectual disability with craniofacial anomalies, epilepsy, hypotonia, and neurobehavioral problems including autism. Mol Autism 10:35 (2019) PMID:31649809 [IDDBCS]
- Gregor A et al. De Novo Variants in the F-Box Protein FBXO11 in 20 Individuals with a Variable Neurodevelopmental Disorder. Am J Hum Genet 103:305-316 (2018) PMID:30057029 [IDDFBA]
- Blazek D et al. The Cyclin K/Cdk12 complex maintains genomic stability via regulation of expression of DNA damage response genes. Genes Dev 25:2158-72 (2011) PMID:22012619 [IDDHDF]
- Calpena E et al. De Novo Missense Substitutions in the Gene Encoding CDK8, a Regulator of the Mediator Complex, Cause a Syndromic Developmental Disorder. Am J Hum Genet 104:709-720 (2019) PMID:30905399 [IDDHBA]
- Srour M et al. Dysfunction of the Cerebral Glucose Transporter SLC45A1 in Individuals with Intellectual Disability and Epilepsy. Am J Hum Genet 100:824-830 (2017) PMID:28434495 [IDDNPF]
- Guissart C et al. Dual Molecular Effects of Dominant RORA Mutations Cause Two Variants of Syndromic Intellectual Disability with Either Autism or Cerebellar Ataxia. Am J Hum Genet 102:744-759 (2018) PMID:29656859 [IDDECA]
- Krzyzewska IM et al. A genome-wide DNA methylation signature for SETD1B-related syndrome. Clin Epigenetics 11:156 (2019) PMID:31685013 [IDDSELD]
- Bell S et al. Mutations in ACTL6B Cause Neurodevelopmental Deficits and Epilepsy and Lead to Loss of Dendrites in Human Neurons. Am J Hum Genet 104:815-834 (2019) PMID:31031012 [IDDSSAD]
- Lessel D et al. BCL11B mutations in patients affected by a neurodevelopmental disorder with reduced type 2 innate lymphoid cells. Brain 141:2299-2311 (2018) PMID:29985992 [IDDFSTA]
- Bauer CK et al. Mutations in KCNK4 that Affect Gating Cause a Recognizable Neurodevelopmental Syndrome. Am J Hum Genet 103:621-630 (2018) PMID:30290154 [FHEIG]
- Rahikkala E et al. Biallelic loss-of-function P4HTM gene variants cause hypotonia, hypoventilation, intellectual disability, dysautonomia, epilepsy, and eye abnormalities (HIDEA syndrome). Genet Med 21:2355-2363 (2019) PMID:30940925 [HIDEA]
- Goodman LD et al. TNPO2 variants associate with human developmental delays, neurologic deficits, and dysmorphic features and alter TNPO2 activity in Drosophila. Am J Hum Genet 108:1669-1691 (2021) PMID:34314705 [IDDHISD]
- Doummar D et al. Biallelic PDE2A variants: a new cause of syndromic paroxysmal dyskinesia. Eur J Hum Genet 28:1403-1413 (2020) PMID:32467598 [IDDPADS]
- Ahmed A et al. Biallelic loss-of-function variants in NEMF cause central nervous system impairment and axonal polyneuropathy. Hum Genet 140:579-592 (2021) PMID:33048237 [IDDSAPN]
- Chopra M et al. Heterozygous ANKRD17 loss-of-function variants cause a syndrome with intellectual disability, speech delay, and dysmorphism. Am J Hum Genet 108:1138-1150 (2021) PMID:33909992 [CAGS]
- Adegbola A et al. Redefining the MED13L syndrome. Eur J Hum Genet 23:1308-17 (2015) PMID:25758992 [MRFACD]
- Froukh TJ. Next Generation Sequencing and Genome-Wide Genotyping Identify the Genetic Causes of Intellectual Disability in Ten Consanguineous Families from Jordan. Tohoku J Exp Med 243:297-309 (2017) PMID:29269699 [IDDMDS]
- Huang Y et al. The recurrent de novo c.2011C>T missense variant in MTSS2 causes syndromic intellectual disability. Am J Hum Genet 109:1923-1931 (2022) PMID:36067766 [IDDOF]
- Diaz F et al. Novel NUDT2 variant causes intellectual disability and polyneuropathy. Ann Clin Transl Neurol 7:2320-2325 (2020) PMID:33058507 [IDDPN]
